# MdxR regulon

Organism: Listeria welshimeri serovar 6b str. SLCC5334
Source: RegPrecise 3
Regulator type: Transcription factor
Regulation mode: repressor
Size: 6 genes in 2 operons
Method: comparative genomics reconstruction; positions are relative to the first gene's start codon

Regulated operons:
Operon mdxE-mdxF-mdxG-malA-malK
  Site: TGTTGTTATCGGTAACATGT at -170 (score 5.9)
  mdxE (lwe2145): Maltose/Maltodextrin ABC transporter, substrate binding periplasmic protein
  mdxF (lwe2144): Maltose/Maltodextrin ABC transporter, permease protein
  mdxG (lwe2143): Maltose/Maltodextrin ABC transporter, permease protein
  malA (lwe2142): Putative maltodextrin utilization protein
  malK (lwe2141): Maltose phosphorylase (EC 2.4.1.8)
Operon mdxD
  Site: TCTTGTTACCGTTAACGAGC at -94 (score 6.5)
  mdxD (lwe2146): Intracellular maltogenic amylase

Biological process: Maltodextrin utilization; Maltose utilization
Effector: Maltose
Regulator family: LacI
Regulator locus tag: lwe2148
Regulog: MdxR - Listeriaceae
